Curated chemical-gene interactions, Comparative Toxicogenomics Database
Organism: Canis lupus familiaris

Effects on cell and tissue processes:
- [Cyclosporine results in decreased glycosphingolipid biosynthetic process] which results in decreased abundance of the compound, in Madin Darby Canine Kidney Cells (PMID 14662772)
- [Ketoconazole results in decreased glycosphingolipid biosynthetic process] which results in decreased abundance of the compound, in Madin Darby Canine Kidney Cells (PMID 14662772)

Compound: globotriaosylceramide (MeSH C018549)
